Caption: Effects of nitrogen on rice ShB. The rice ammonium transporter AMT1;1 positively regulates rice resistance to ShB. This phenomenon is caused not by ammonium itself, but by N-derived metabolites. AMT1;1 enhances the resistance of rice to ShB by promoting the accumulation of N metabolites, such as amino acids and chlorophyll, and activating the downstream ETH signaling pathway. Amino acid (AA) accumulation can inhibit R. solani and promote chlorophyll synthesis, which is a positive regulator of rice ShB. A low concentration of NH+4 activates the ETH signal through AMT and a high concentration of NH+4 inhibits the ETH signal. ETH signaling positively regulates ShB resistance and NH+4 uptake, suggesting that ETH signaling acts downstream of AMT and that NH+4 uptake is also under feedback control.
Paper: Corrigendum: Progress in rice sheath blight resistance research. Jingsheng Chen, et al. Front Plant Sci. 2023;14:1232679. PMC10374341, F3
Pathway figure: Corrigendum: Progress in rice sheath blight resistance research
